# PF-9363
Type: synthetic organic

Targets:
1. lysine acetyltransferase 5 [KAT5] (inhibitor, inhibition; pIC50 6.4; human; PMID 37557181)
2. lysine acetyltransferase 6A [KAT6A] (inhibitor, inhibition, selective; pIC50 9.6; human; PMID 37557181)
3. lysine acetyltransferase 6B [KAT6B] (inhibitor, inhibition, selective; pIC50 8.6; human; PMID 37557181)
4. lysine acetyltransferase 7 [KAT7] (inhibitor, inhibition; pIC50 7.2; human; PMID 37557181)
5. lysine acetyltransferase 8 [KAT8] (inhibitor, inhibition; pIC50 6.2; human; PMID 37557181)